Pathway figure: Kisspeptin and RFRP-3 differentially regulate food intake and metabolic neuropeptides in the female desert jerboa
Paper: Kisspeptin and RFRP-3 differentially regulate food intake and metabolic neuropeptides in the female desert jerboa. Rajae Talbi, et al. Sci Rep. 2016;6:36057. PMC5090964, Figure 4
Text mining of the figure suggests these Homo sapiens genes: TRIM9, GNRH1, NPY, POMC

Caption: In spring when female jerboas are under negative energetic balance, elevated level of kisspeptin (Kp) stimulates the reproductive axis by activating GnRH neurons and inhibits food intake via activation of POMC neurons and inhibition of RFRP-3 neurons, the latter exerting an increase in orexigenic Npy and a decrease in anorexigenic Pomc. Of note, the orexigenic effect of RFRP-3 is found independent of season.
